# GPC3-PCSK9 complex

Organism: Homo sapiens
Source: CORUM
Cell line: HepG2 cells
Purification: anti tag coimmunoprecipitation
Reference: PMID 27758865

LDLR protein levels were higher upon GPC3 knockdown, indicating that extracellular interaction between PCSK9 and GPC3 competes with PCSK9 binding to the cell-surface LDLR. This competitive binding of GPC3 and PCSK9 to LDLR reduces PCSK9 extracellular activity resulting in higher LDLR levels and higher LDL uptake (PMID: 27758865).

Subunits (2):
- GPC3 (glypican 3): Glypican-3
- PCSK9 (proprotein convertase subtilisin/kexin type 9): Proprotein convertase subtilisin/kexin type 9

Functions: regulation of low-density lipoprotein particle clearance; cholesterol homeostasis; regulation of protein-containing complex assembly
